MNXR115043: cytochrome c-specific protein-lysine methyltransferase

Reaction: S-adenosyl-L-homocysteine + a [cytochrome c]-N6-methyl-L-lysine = S-adenosyl-L-methionine + Cytochrome c L-lysine
Not balanced or not checked.
Compounds:
- S-adenosyl-L-homocysteine (MNXM1102167; chebi:57856), C14H20N6O5S, charge 0, SMILES NC1=NC=NC2=C1N=CN2[C@@H]1O[C@H](CSCC[C@H]([NH3+])C(=O)[O-])[C@@H](O)[C@H]1O
- a [cytochrome c]-N6-methyl-L-lysine (MNXM17005; metacycM:Cytochrome-c-N6-methyl-lysine), C7H15N2O*2, charge 1, SMILES [*]N[C@@H](CCCC[NH2+]C)C([*])=O
- S-adenosyl-L-methionine (MNXM1363767; chebi:59789), C15H23N6O5S, charge 1, SMILES C[S+](CC[C@H]([NH3+])C(=O)[O-])C[C@H]1O[C@@H](N2C=NC3=C2N=CN=C3N)[C@H](O)[C@@H]1O
- Cytochrome c L-lysine (MNXM93296; keggC:C03105), C7H13N3O2*2, charge 0, SMILES [*]NC(=O)[C@H](CCCCN)NC([*])=O
EC numbers: 2.1.1.59 ([cytochrome c]-lysine N-methyltransferase)

The same reaction in each source database:
- MetaCyc 2.1.1.59-RXN: S-adenosyl-L-methionine + a [cytochrome c]-L-lysine => a [cytochrome c]-N6-methyl-L-lysine + S-adenosyl-L-homocysteine + H+
- ModelSEED rxn17422 (cytochrome c-specific protein-lysine methyltransferase; 2.1.1.59-RXN.c; S-adenosyl-L-methionine:[cytochrome c]-L-lysine 6-N-methyltransferase; S-adenosyl-L-methionine:[cytochrome c]-L-lysine N6-methyltransferase; [cytochrome c]-lysine N-methyltransferase; cytochrome c (lysine) methyltransferase; cytochrome c methyltransferase; cytochrome c-specific protein methylase III): S-Adenosyl-L-methionine + Cytochrome-c-L-lysine = S-Adenosyl-homocysteine + H+ + Cytochrome-c-N6-methyl-lysine
